Collagen biosynthesis and modifying enzymes (part 8 of 9)

Organism: Homo sapiens
Source: Reactome R-HSA-1650814; GO: collagen fibril organization (GO:0030199)

Part of: Collagen formation

Steps, following the curated links (steps without a link are placed after those that make their inputs), 23 in all:

(21) Secretion of collagens
Inputs: Collagens and tropocollagens:Serpin H1 [endoplasmic reticulum lumen]
Outputs: Collagens and tropocollagens [extracellular region] + SERPINH1 [endoplasmic reticulum lumen]
Collagen precursors are co-translated into the ER, where post-translational modifications occur that are essential for oligomerization and stabilization, the latter thought to involve Serpin H1 (HSP47). Trimers are exported from the ER and trafficked through the Golgi network before secretion into the extracellular space and organization into higher order structures. The precise route and mechanism of secretion for collagen is unclear (Canty & Kadler 2005). In the conventional protein secretion pathway cargo is collected at ER exits sites and loaded into small membrane vesicles that are generated by a set of highly conserved proteins called the coat protein complex II (COPII) (Jensen & Schekman 2011). However, these small vesicles of 60-90 nm diameter are too small for collagens some of which assemble in the ER into 300-400 nm rod-like structures. Collagen secretion appears to involve a modification of the COPII process involving TANGO1 and cTAGE5 which form a dimer at ER exit sites (Malhotra & Erlmann 2011). TANGO1-null mice die at birth and are defective in the secretion of a number of different collagens (Wilson et al. 2011). Another recent study suggests that ubiquitination of one of the COPII complex proteins, SEC31, is sufficient to allow formation of vesicles that are large enough to hold procollagen (Jin et al. 2012).
Where:
  Collagens and tropocollagens:Serpin H1 = complex of Collagens and tropocollagens, SERPINH1
  Collagens and tropocollagens = any of Fibrillar procollagen triple helices, Collagen type VI tetramer, Non-fibrillar collagens
  Fibrillar procollagen triple helices = any of Procollagen type I, Procollagen type II, Procollagen type III, Procollagen type V, Procollagen type XI, Procollagen type XXIV, Procollagen type XXVII
  Procollagen type I = complex of Alpha-2(I) propeptides, 2 Alpha-1(I) propeptides
  Alpha-2(I) propeptides = any of 3x4Hyp-3Hyp-GalHyl-COL1A2(23-1366), 3x4Hyp-3Hyp-5Hyl-COL1A2(23-1366), 3x4Hyp-3Hyp-GlcGalHyl-COL1A2(23-1366), 3x4Hyp-3Hyp-COL1A2(23-1366), 3x4Hyp-GalHyl-COL1A2(23-1366), 3x4Hyp-5Hyl-COL1A2(23-1366), 3x4Hyp-GlcGalHyl-COL1A2(23-1366), 3x4Hyp-COL1A2(25-1366), GalHyl-COL1A2(23-1366), 5Hyl-COL1A2(23-1366), COL1A2(23-1366), GlcGalHyl-COL1A2(23-1366)
  3x4Hyp-3Hyp-GalHyl-COL1A2(23-1366): with 3 x (2S,4R)-4-hydroxyproline, (2S,3S)-3-hydroxyproline, O5-galactosyl-L-hydroxylysine
  3x4Hyp-3Hyp-5Hyl-COL1A2(23-1366): with 3 x (2S,4R)-4-hydroxyproline, (2S,3S)-3-hydroxyproline, (2S,5R)-5-hydroxylysine
  3x4Hyp-3Hyp-GlcGalHyl-COL1A2(23-1366): with 3 x (2S,4R)-4-hydroxyproline, (2S,3S)-3-hydroxyproline, O5-glucosylgalactosyl-L-hydroxylysine
  3x4Hyp-3Hyp-COL1A2(23-1366): with 3 x (2S,4R)-4-hydroxyproline, (2S,3S)-3-hydroxyproline
  3x4Hyp-GalHyl-COL1A2(23-1366): with 3 x (2S,4R)-4-hydroxyproline, O5-galactosyl-L-hydroxylysine
  3x4Hyp-5Hyl-COL1A2(23-1366): with 3 x (2S,4R)-4-hydroxyproline, (2S,5R)-5-hydroxylysine
  3x4Hyp-GlcGalHyl-COL1A2(23-1366): with 3 x (2S,4R)-4-hydroxyproline, O5-glucosylgalactosyl-L-hydroxylysine
  3x4Hyp-COL1A2(25-1366): with 3 x (2S,4R)-4-hydroxyproline
  GalHyl-COL1A2(23-1366): with O5-galactosyl-L-hydroxylysine
  5Hyl-COL1A2(23-1366): with (2S,5R)-5-hydroxylysine
  GlcGalHyl-COL1A2(23-1366): with O5-glucosylgalactosyl-L-hydroxylysine
  Alpha-1(I) propeptides = any of COL1A1(23-1464), 3x4Hyp-COL1A1(23-1464), 3x4Hyp-3Hyp-COL1A1(23-1464), 5Hyl-COL1A1(23-1464), 3x4Hyp-5Hyl-COL1A1(23-1464), 3x4Hyp-GalHyl-COL1A1(23-1464), 3x4Hyp-GlcGalHyl-COL1A1(23-1464), 3x4Hyp-3Hyp-5Hyl-COL1A1(23-1464), 3x4Hyp-3Hyp-GalHyl-COL1A1(23-1464), 3x4Hyp-3Hyp-GlcGalHyl-COL1A1(23-1464), GalHyl-COL1A1(23-1464), GlcGalHyl-COL1A1(23-1464)
  3x4Hyp-COL1A1(23-1464): with 3 x (2S,4R)-4-hydroxyproline
  3x4Hyp-3Hyp-COL1A1(23-1464): with 3 x (2S,4R)-4-hydroxyproline, (2S,3S)-3-hydroxyproline
  5Hyl-COL1A1(23-1464): with (2S,5R)-5-hydroxylysine
  3x4Hyp-5Hyl-COL1A1(23-1464): with 3 x (2S,4R)-4-hydroxyproline, (2S,5R)-5-hydroxylysine
  3x4Hyp-GalHyl-COL1A1(23-1464): with 3 x (2S,4R)-4-hydroxyproline, O5-galactosyl-L-hydroxylysine
  3x4Hyp-GlcGalHyl-COL1A1(23-1464): with 3 x (2S,4R)-4-hydroxyproline, O5-glucosylgalactosyl-L-hydroxylysine
  3x4Hyp-3Hyp-5Hyl-COL1A1(23-1464): with 3 x (2S,4R)-4-hydroxyproline, (2S,3S)-3-hydroxyproline, (2S,5R)-5-hydroxylysine
  3x4Hyp-3Hyp-GalHyl-COL1A1(23-1464): with 3 x (2S,4R)-4-hydroxyproline, (2S,3S)-3-hydroxyproline, O5-galactosyl-L-hydroxylysine
  3x4Hyp-3Hyp-GlcGalHyl-COL1A1(23-1464): with 3 x (2S,4R)-4-hydroxyproline, (2S,3S)-3-hydroxyproline, O5-glucosylgalactosyl-L-hydroxylysine
  GalHyl-COL1A1(23-1464): with O5-galactosyl-L-hydroxylysine
  GlcGalHyl-COL1A1(23-1464): with O5-glucosylgalactosyl-L-hydroxylysine
  Procollagen type II = complex of 3 Alpha-1(II) propeptides
  Alpha-1(II) propeptides = any of 3x4Hyp-3Hyp-GalHyl-COL2A1(26-1487), 3x4Hyp-3Hyp-5Hyl-COL2A1(26-1487), 3x4Hyp-3Hyp-GlcGalHyl-COL2A1(26-1487), 3x4Hyp-3Hyp-COL2A1(26-1487), 3x4Hyp-GalHyl-COL2A1(26-1487), 3x4Hyp-5Hyl-COL2A1(26-1487), 3x4Hyp-GlcGalHyl-COL2A1(26-1487), 3x4Hyp-COL2A1(26-1487), GalHyl-COL2A1(26-1487), 5Hyl-COL2A1(26-1487), COL2A1(26-1487), GlcGalHyl-COL2A1(26-1487)
  3x4Hyp-3Hyp-GalHyl-COL2A1(26-1487): with 3 x (2S,4R)-4-hydroxyproline, (2S,3S)-3-hydroxyproline, O5-galactosyl-L-hydroxylysine
  3x4Hyp-3Hyp-5Hyl-COL2A1(26-1487): with 3 x (2S,4R)-4-hydroxyproline, (2S,3S)-3-hydroxyproline, (2S,5R)-5-hydroxylysine
  3x4Hyp-3Hyp-GlcGalHyl-COL2A1(26-1487): with 3 x (2S,4R)-4-hydroxyproline, (2S,3S)-3-hydroxyproline, O5-glucosylgalactosyl-L-hydroxylysine
  3x4Hyp-3Hyp-COL2A1(26-1487): with 3 x (2S,4R)-4-hydroxyproline, (2S,3S)-3-hydroxyproline
  3x4Hyp-GalHyl-COL2A1(26-1487): with 3 x (2S,4R)-4-hydroxyproline, O5-galactosyl-L-hydroxylysine
  3x4Hyp-5Hyl-COL2A1(26-1487): with 3 x (2S,4R)-4-hydroxyproline, (2S,5R)-5-hydroxylysine
  3x4Hyp-GlcGalHyl-COL2A1(26-1487): with 3 x (2S,4R)-4-hydroxyproline, O5-glucosylgalactosyl-L-hydroxylysine
  3x4Hyp-COL2A1(26-1487): with 3 x (2S,4R)-4-hydroxyproline
  GalHyl-COL2A1(26-1487): with O5-galactosyl-L-hydroxylysine
  5Hyl-COL2A1(26-1487): with (2S,5R)-5-hydroxylysine
  GlcGalHyl-COL2A1(26-1487): with O5-glucosylgalactosyl-L-hydroxylysine
  Procollagen type III = complex of 3 Alpha-1(III) propeptides
  Alpha-1(III) propeptides = any of 3x4Hyp-3Hyp-GalHyl-COL3A1(24-1466), 3x4Hyp-3Hyp-5Hyl-COL3A1(24-1466), 3x4Hyp-3Hyp-GlcGalHyl-COL3A1(24-1466), 3x4Hyp-3Hyp-COL3A1(24-1466), 3x4Hyp-GalHyl-COL3A1(24-1466), 3x4Hyp-5Hyl-COL3A1(24-1466), 3x4Hyp-GlcGalHyl-COL3A1(24-1466), 3x4Hyp-COL3A1(24-1466), GalHyl-COL3A1(24-1466), 5Hyl-COL3A1(24-1466), COL3A1(24-1466), GlcGalHyl-COL3A1(24-1466)
  3x4Hyp-3Hyp-GalHyl-COL3A1(24-1466): with 3 x (2S,4R)-4-hydroxyproline, (2S,3S)-3-hydroxyproline, O5-galactosyl-L-hydroxylysine
  3x4Hyp-3Hyp-5Hyl-COL3A1(24-1466): with 3 x (2S,4R)-4-hydroxyproline, (2S,3S)-3-hydroxyproline, (2S,5R)-5-hydroxylysine
  3x4Hyp-3Hyp-GlcGalHyl-COL3A1(24-1466): with 3 x (2S,4R)-4-hydroxyproline, (2S,3S)-3-hydroxyproline, O5-glucosylgalactosyl-L-hydroxylysine
  3x4Hyp-3Hyp-COL3A1(24-1466): with 3 x (2S,4R)-4-hydroxyproline, (2S,3S)-3-hydroxyproline
  3x4Hyp-GalHyl-COL3A1(24-1466): with 3 x (2S,4R)-4-hydroxyproline, O5-galactosyl-L-hydroxylysine
  3x4Hyp-5Hyl-COL3A1(24-1466): with 3 x (2S,4R)-4-hydroxyproline, (2S,5R)-5-hydroxylysine
  3x4Hyp-GlcGalHyl-COL3A1(24-1466): with 3 x (2S,4R)-4-hydroxyproline, O5-glucosylgalactosyl-L-hydroxylysine
  3x4Hyp-COL3A1(24-1466): with 3 x (2S,4R)-4-hydroxyproline
  GalHyl-COL3A1(24-1466): with O5-galactosyl-L-hydroxylysine
  5Hyl-COL3A1(24-1466): with (2S,5R)-5-hydroxylysine
  GlcGalHyl-COL3A1(24-1466): with O5-glucosylgalactosyl-L-hydroxylysine
  Procollagen type V = any of Procollagen alpha-1(V)X2 alpha-2(V), Procollagen alpha-1-3(V), Procollagen alpha-3(V)
  Procollagen alpha-1(V)X2 alpha-2(V) = complex of 2 Alpha-1(V) propeptides, Alpha-2(V) propeptides
  Alpha-1(V) propeptides = any of 3x4Hyp-3Hyp-GalHyl-COL5A1(38-1838), 3x4Hyp-3Hyp-5Hyl-COL5A1(38-1838), 3x4Hyp-3Hyp-GlcGalHyl-COL5A1(38-1838), 3x4Hyp-3Hyp-COL5A1(38-1838), 3x4Hyp-GalHyl-COL5A1(38-1838), 3x4Hyp-5Hyl-COL5A1(38-1838), 3x4Hyp-GlcGalHyl-COL5A1(38-1838), 3x4Hyp-COL5A1(38-1838), GalHyl-COL5A1(38-1838), 5Hyl-COL5A1(38-1838), COL5A1(38-1838), GlcGalHyl-COL5A1(38-1838)
  3x4Hyp-3Hyp-GalHyl-COL5A1(38-1838): with 3 x (2S,4R)-4-hydroxyproline, (2S,3S)-3-hydroxyproline, O5-galactosyl-L-hydroxylysine
  3x4Hyp-3Hyp-5Hyl-COL5A1(38-1838): with 3 x (2S,4R)-4-hydroxyproline, (2S,3S)-3-hydroxyproline, (2S,5R)-5-hydroxylysine
  3x4Hyp-3Hyp-GlcGalHyl-COL5A1(38-1838): with 3 x (2S,4R)-4-hydroxyproline, (2S,3S)-3-hydroxyproline, O5-glucosylgalactosyl-L-hydroxylysine
  3x4Hyp-3Hyp-COL5A1(38-1838): with 3 x (2S,4R)-4-hydroxyproline, (2S,3S)-3-hydroxyproline
  3x4Hyp-GalHyl-COL5A1(38-1838): with 3 x (2S,4R)-4-hydroxyproline, O5-galactosyl-L-hydroxylysine
  3x4Hyp-5Hyl-COL5A1(38-1838): with 3 x (2S,4R)-4-hydroxyproline, (2S,5R)-5-hydroxylysine
  3x4Hyp-GlcGalHyl-COL5A1(38-1838): with 3 x (2S,4R)-4-hydroxyproline, O5-glucosylgalactosyl-L-hydroxylysine
  3x4Hyp-COL5A1(38-1838): with 3 x (2S,4R)-4-hydroxyproline
  GalHyl-COL5A1(38-1838): with O5-galactosyl-L-hydroxylysine
  5Hyl-COL5A1(38-1838): with (2S,5R)-5-hydroxylysine
  GlcGalHyl-COL5A1(38-1838): with O5-glucosylgalactosyl-L-hydroxylysine
  Alpha-2(V) propeptides = any of 3x4Hyp-3Hyp-GalHyl-COL5A2(27-1499), 3x4Hyp-3Hyp-5Hyl-COL5A2(27-1499), 3x4Hyp-3Hyp-GlcGalHyl-COL5A2(27-1499), 3x4Hyp-3Hyp-COL5A2(27-1499), 3x4Hyp-GalHyl-COL5A2(27-1499), 3x4Hyp-5Hyl-COL5A2(27-1499), 3x4Hyp-GlcGalHyl-COL5A2(27-1499), 3x4Hyp-COL5A2(27-1499), GalHyl-COL5A2(27-1499), 5Hyl-COL5A2(27-1499), COL5A2(27-1499), GlcGalHyl-COL5A2(27-1499)
  3x4Hyp-3Hyp-GalHyl-COL5A2(27-1499): with 3 x (2S,4R)-4-hydroxyproline, (2S,3S)-3-hydroxyproline, O5-galactosyl-L-hydroxylysine
  3x4Hyp-3Hyp-5Hyl-COL5A2(27-1499): with 3 x (2S,4R)-4-hydroxyproline, (2S,3S)-3-hydroxyproline, (2S,5R)-5-hydroxylysine
  3x4Hyp-3Hyp-GlcGalHyl-COL5A2(27-1499): with 3 x (2S,4R)-4-hydroxyproline, (2S,3S)-3-hydroxyproline, O5-glucosylgalactosyl-L-hydroxylysine
  3x4Hyp-3Hyp-COL5A2(27-1499): with 3 x (2S,4R)-4-hydroxyproline, (2S,3S)-3-hydroxyproline
  3x4Hyp-GalHyl-COL5A2(27-1499): with 3 x (2S,4R)-4-hydroxyproline, O5-galactosyl-L-hydroxylysine
  3x4Hyp-5Hyl-COL5A2(27-1499): with 3 x (2S,4R)-4-hydroxyproline, (2S,5R)-5-hydroxylysine
  3x4Hyp-GlcGalHyl-COL5A2(27-1499): with 3 x (2S,4R)-4-hydroxyproline, O5-glucosylgalactosyl-L-hydroxylysine
  3x4Hyp-COL5A2(27-1499): with 3 x (2S,4R)-4-hydroxyproline
  GalHyl-COL5A2(27-1499): with O5-galactosyl-L-hydroxylysine
  5Hyl-COL5A2(27-1499): with (2S,5R)-5-hydroxylysine
  GlcGalHyl-COL5A2(27-1499): with O5-glucosylgalactosyl-L-hydroxylysine
  Procollagen alpha-1-3(V) = complex of Alpha-3(V) propeptides, Alpha-1(V) propeptides, Alpha-2(V) propeptides
  Alpha-3(V) propeptides = any of 3x4Hyp-3Hyp-GalHyl-COL5A3, 3,4-Hyp 5-Hyl collagen alpha-3(V) propeptide (COL5A3), 3x4Hyp-3Hyp-GlcGalHyl-COL5A3, 3x4Hyp-3Hyp-COL5A3, 3x4Hyp-GalHyl-COL5A3, 3x4Hyp-5Hyl-COL5A3, 3x4Hyp-GlcGalHyl-COL5A3, 3x4Hyp-COL5A3, GalHyl-COL5A3, 5Hyl-COL5A3, COL5A3, GlcGalHyl-COL5A3
  3x4Hyp-3Hyp-GalHyl-COL5A3: with 3 x (2S,4R)-4-hydroxyproline, (2S,3S)-3-hydroxyproline, O5-galactosyl-L-hydroxylysine
  3,4-Hyp 5-Hyl collagen alpha-3(V) propeptide (COL5A3): with 3 x (2S,4R)-4-hydroxyproline, (2S,3S)-3-hydroxyproline, (2S,5R)-5-hydroxylysine
  3x4Hyp-3Hyp-GlcGalHyl-COL5A3: with 3 x (2S,4R)-4-hydroxyproline, (2S,3S)-3-hydroxyproline, O5-glucosylgalactosyl-L-hydroxylysine
  3x4Hyp-3Hyp-COL5A3: with 3 x (2S,4R)-4-hydroxyproline, (2S,3S)-3-hydroxyproline
  3x4Hyp-GalHyl-COL5A3: with 3 x (2S,4R)-4-hydroxyproline, O5-galactosyl-L-hydroxylysine
  3x4Hyp-5Hyl-COL5A3: with 3 x (2S,4R)-4-hydroxyproline, (2S,5R)-5-hydroxylysine
  3x4Hyp-GlcGalHyl-COL5A3: with 3 x (2S,4R)-4-hydroxyproline, O5-glucosylgalactosyl-L-hydroxylysine
  3x4Hyp-COL5A3: with 3 x (2S,4R)-4-hydroxyproline
  GalHyl-COL5A3: with O5-galactosyl-L-hydroxylysine
  5Hyl-COL5A3: with (2S,5R)-5-hydroxylysine
  GlcGalHyl-COL5A3: with O5-glucosylgalactosyl-L-hydroxylysine
  Procollagen alpha-3(V) = complex of 3 Alpha-3(V) propeptides
  Procollagen type XI = complex of Alpha-1(XI) propeptides, Alpha-1(II) propeptides, Alpha-2(XI) propeptides
  Alpha-1(XI) propeptides = any of 3x4Hyp-3Hyp-GalHyl-COL11A1(36-1806), 3x4Hyp-3Hyp-5Hyl-COL11A1(36-1806), 3x4Hyp-3Hyp-GlcGalHyl-COL11A1(36-1806), 3x4Hyp-3Hyp-COL11A1(36-1806), 3x4Hyp-GalHyl-COL11A1(36-1806), 3x4Hyp-5Hyl-COL11A1(36-1806), 3x4Hyp-GlcGalHyl-COL11A1(36-1806), 3x4Hyp-COL11A1(36-1806), GalHyl-COL11A1(36-1806), 5Hyl-COL11A1(36-1806), COL11A1(36-1806), GlcGalHyl-COL11A1(36-1806)
  3x4Hyp-3Hyp-GalHyl-COL11A1(36-1806): with 3 x (2S,4R)-4-hydroxyproline, (2S,3S)-3-hydroxyproline, O5-galactosyl-L-hydroxylysine
  3x4Hyp-3Hyp-5Hyl-COL11A1(36-1806): with 3 x (2S,4R)-4-hydroxyproline, (2S,3S)-3-hydroxyproline, (2S,5R)-5-hydroxylysine
  3x4Hyp-3Hyp-GlcGalHyl-COL11A1(36-1806): with 3 x (2S,4R)-4-hydroxyproline, (2S,3S)-3-hydroxyproline, O5-glucosylgalactosyl-L-hydroxylysine
  3x4Hyp-3Hyp-COL11A1(36-1806): with 3 x (2S,4R)-4-hydroxyproline, (2S,3S)-3-hydroxyproline
  3x4Hyp-GalHyl-COL11A1(36-1806): with 3 x (2S,4R)-4-hydroxyproline, O5-galactosyl-L-hydroxylysine
  3x4Hyp-5Hyl-COL11A1(36-1806): with 3 x (2S,4R)-4-hydroxyproline, (2S,5R)-5-hydroxylysine
  3x4Hyp-GlcGalHyl-COL11A1(36-1806): with 3 x (2S,4R)-4-hydroxyproline, O5-glucosylgalactosyl-L-hydroxylysine
  3x4Hyp-COL11A1(36-1806): with 3 x (2S,4R)-4-hydroxyproline
  GalHyl-COL11A1(36-1806): with O5-galactosyl-L-hydroxylysine
  5Hyl-COL11A1(36-1806): with (2S,5R)-5-hydroxylysine
  GlcGalHyl-COL11A1(36-1806): with O5-glucosylgalactosyl-L-hydroxylysine
  Alpha-2(XI) propeptides = any of 3x4Hyp-3Hyp-GalHyl-COL11A2, 3x4Hyp-3Hyp-5Hyl-COL11A2, 3x4Hyp-3Hyp-GlcGalHyl-COL11A2, 3x4Hyp-3Hyp-COL11A2, 3x4Hyp-GalHyl-COL11A2, 3x4Hyp-5Hyl-COL11A2, 3x4Hyp-GlcGalHyl-COL11A2, GalHyl-COL11A2, 5Hyl-COL11A2, COL11A2(28-1736), GlcGalHyl-COL11A2, 3x4Hyp-COL11A2
  3x4Hyp-3Hyp-GalHyl-COL11A2: with 3 x (2S,4R)-4-hydroxyproline, (2S,3S)-3-hydroxyproline, O5-galactosyl-L-hydroxylysine
  3x4Hyp-3Hyp-5Hyl-COL11A2: with 3 x (2S,4R)-4-hydroxyproline, (2S,3S)-3-hydroxyproline, (2S,5R)-5-hydroxylysine
  3x4Hyp-3Hyp-GlcGalHyl-COL11A2: with 3 x (2S,4R)-4-hydroxyproline, (2S,3S)-3-hydroxyproline, O5-glucosylgalactosyl-L-hydroxylysine
  3x4Hyp-3Hyp-COL11A2: with 3 x (2S,4R)-4-hydroxyproline, (2S,3S)-3-hydroxyproline
  3x4Hyp-GalHyl-COL11A2: with 3 x (2S,4R)-4-hydroxyproline, O5-galactosyl-L-hydroxylysine
  3x4Hyp-5Hyl-COL11A2: with 3 x (2S,4R)-4-hydroxyproline, (2S,5R)-5-hydroxylysine
  3x4Hyp-GlcGalHyl-COL11A2: with 3 x (2S,4R)-4-hydroxyproline, O5-glucosylgalactosyl-L-hydroxylysine
  GalHyl-COL11A2: with O5-galactosyl-L-hydroxylysine
  5Hyl-COL11A2: with (2S,5R)-5-hydroxylysine
  GlcGalHyl-COL11A2: with O5-glucosylgalactosyl-L-hydroxylysine
  3x4Hyp-COL11A2: with 3 x (2S,4R)-4-hydroxyproline
  Procollagen type XXIV = complex of 3 Alpha-1(XXIV) propeptides
  Alpha-1(XXIV) propeptides = any of 3x4Hyp-3Hyp-GalHyl-COL24A1, 3x4Hyp-3Hyp-5Hyl-COL24A1, 3x4Hyp-3Hyp-GlcGalHyl-COL24A1, 3x4Hyp-3Hyp-COL24A1, 3x4Hyp-GalHyl-COL24A1, 3x4Hyp-5Hyl-COL24A1, 3x4Hyp-GlcGalHyl-COL24A1, 3x4Hyp-COL24A1, GalHyl-COL24A1, 5Hyl-COL24A1, GlcGalHyl-COL24A1, COL24A1
  3x4Hyp-3Hyp-GalHyl-COL24A1: with 3 x (2S,4R)-4-hydroxyproline, (2S,3S)-3-hydroxyproline, O5-galactosyl-L-hydroxylysine
  3x4Hyp-3Hyp-5Hyl-COL24A1: with 3 x (2S,4R)-4-hydroxyproline, (2S,3S)-3-hydroxyproline, (2S,5R)-5-hydroxylysine
  3x4Hyp-3Hyp-GlcGalHyl-COL24A1: with 3 x (2S,4R)-4-hydroxyproline, (2S,3S)-3-hydroxyproline, O5-glucosylgalactosyl-L-hydroxylysine
  3x4Hyp-3Hyp-COL24A1: with 3 x (2S,4R)-4-hydroxyproline, (2S,3S)-3-hydroxyproline
  3x4Hyp-GalHyl-COL24A1: with 3 x (2S,4R)-4-hydroxyproline, O5-galactosyl-L-hydroxylysine
  3x4Hyp-5Hyl-COL24A1: with 3 x (2S,4R)-4-hydroxyproline, (2S,5R)-5-hydroxylysine
  3x4Hyp-GlcGalHyl-COL24A1: with 3 x (2S,4R)-4-hydroxyproline, O5-glucosylgalactosyl-L-hydroxylysine
  3x4Hyp-COL24A1: with 3 x (2S,4R)-4-hydroxyproline
  GalHyl-COL24A1: with O5-galactosyl-L-hydroxylysine
  5Hyl-COL24A1: with (2S,5R)-5-hydroxylysine
  GlcGalHyl-COL24A1: with O5-glucosylgalactosyl-L-hydroxylysine
  Procollagen type XXVII = complex of 3 Alpha-1(XXVII) propeptides
  Alpha-1(XXVII) propeptides = any of 3x4Hyp-3Hyp-GalHyl-COL27A1(42-1860), 3x4Hyp-3Hyp-5Hyl-COL27A1(42-1860), 3x4Hyp-3Hyp-GlcGalHyl-COL27A1(42-1860), 3x4Hyp-3Hyp-COL27A1(42-1860), 3x4Hyp-GalHyl-COL27A1(42-1860), 3x4Hyp-5Hyl-COL27A1(42-1860), 3x4Hyp-GlcGalHyl-COL27A1(42-1860), 3x4Hyp-COL27A1(42-1860), GalHyl-COL27A1(42-1860), 5Hyl-COL27A1(42-1860), COL27A1(42-1860), GlcGalHyl-COL27A1(42-1860)
  3x4Hyp-3Hyp-GalHyl-COL27A1(42-1860): with 3 x (2S,4R)-4-hydroxyproline, (2S,3S)-3-hydroxyproline, O5-galactosyl-L-hydroxylysine
  3x4Hyp-3Hyp-5Hyl-COL27A1(42-1860): with 3 x (2S,4R)-4-hydroxyproline, (2S,3S)-3-hydroxyproline, (2S,5R)-5-hydroxylysine
  3x4Hyp-3Hyp-GlcGalHyl-COL27A1(42-1860): with 3 x (2S,4R)-4-hydroxyproline, (2S,3S)-3-hydroxyproline, O5-glucosylgalactosyl-L-hydroxylysine
  3x4Hyp-3Hyp-COL27A1(42-1860): with 3 x (2S,4R)-4-hydroxyproline, (2S,3S)-3-hydroxyproline
  3x4Hyp-GalHyl-COL27A1(42-1860): with 3 x (2S,4R)-4-hydroxyproline, O5-galactosyl-L-hydroxylysine
  3x4Hyp-5Hyl-COL27A1(42-1860): with 3 x (2S,4R)-4-hydroxyproline, (2S,5R)-5-hydroxylysine
  3x4Hyp-GlcGalHyl-COL27A1(42-1860): with 3 x (2S,4R)-4-hydroxyproline, O5-glucosylgalactosyl-L-hydroxylysine
  3x4Hyp-COL27A1(42-1860): with 3 x (2S,4R)-4-hydroxyproline
  GalHyl-COL27A1(42-1860): with O5-galactosyl-L-hydroxylysine
  5Hyl-COL27A1(42-1860): with (2S,5R)-5-hydroxylysine
  GlcGalHyl-COL27A1(42-1860): with O5-glucosylgalactosyl-L-hydroxylysine
  Collagen type VI tetramer = complex of 2 Collagen type VI dimer
  Collagen type VI dimer = complex of 2 Collagen type VI
  Collagen type VI = complex of Alpha-1(VI) chains, Alpha-3-6(VI) propeptides, Alpha-2(VI) chains
  Alpha-1(VI) chains = any of 3x4Hyp-3Hyp-GalHyl-COL6A1, 3x4Hyp-3Hyp-5Hyl-COL6A1, 3x4Hyp-3Hyp-GlcGalHyl-COL6A1, 3x4Hyp-3Hyp-COL6A1, 3x4Hyp-GalHyl-COL6A1, 3x4Hyp-5Hyl-COL6A1, 3x4Hyp-GlcGalHyl-COL6A1, 3x4Hyp-COL6A1, GalHyl-COL6A1, 5Hyl-COL6A1, COL6A1, GlcGalHyl-COL6A1
  3x4Hyp-3Hyp-GalHyl-COL6A1: with 3 x (2S,4R)-4-hydroxyproline, (2S,3S)-3-hydroxyproline, O5-galactosyl-L-hydroxylysine
  3x4Hyp-3Hyp-5Hyl-COL6A1: with 3 x (2S,4R)-4-hydroxyproline, (2S,3S)-3-hydroxyproline, (2S,5R)-5-hydroxylysine
  3x4Hyp-3Hyp-GlcGalHyl-COL6A1: with 3 x (2S,4R)-4-hydroxyproline, (2S,3S)-3-hydroxyproline, O5-glucosylgalactosyl-L-hydroxylysine
  3x4Hyp-3Hyp-COL6A1: with 3 x (2S,4R)-4-hydroxyproline, (2S,3S)-3-hydroxyproline
  3x4Hyp-GalHyl-COL6A1: with 3 x (2S,4R)-4-hydroxyproline, O5-galactosyl-L-hydroxylysine
  3x4Hyp-5Hyl-COL6A1: with 3 x (2S,4R)-4-hydroxyproline, (2S,5R)-5-hydroxylysine
  3x4Hyp-GlcGalHyl-COL6A1: with 3 x (2S,4R)-4-hydroxyproline, O5-glucosylgalactosyl-L-hydroxylysine
  3x4Hyp-COL6A1: with 3 x (2S,4R)-4-hydroxyproline
  GalHyl-COL6A1: with O5-galactosyl-L-hydroxylysine
  5Hyl-COL6A1: with (2S,5R)-5-hydroxylysine
  GlcGalHyl-COL6A1: with O5-glucosylgalactosyl-L-hydroxylysine
  Alpha-3-6(VI) propeptides = any of Alpha-3(VI) propeptides, Alpha-5(VI) propeptides, Alpha-6(VI) propeptides
  Alpha-3(VI) propeptides = any of 3x4Hyp-3Hyp-GalHyl-COL6A3(26-3177
), 3x4Hyp-3Hyp-5Hyl-COL6A3(26-3177), 3x4Hyp-3Hyp-GlcGalHyl-COL6A3(26-3177), 3x4Hyp-3Hyp-COL6A3(26-3177), 3x4Hyp-GalHyl-COL6A3(26-3177), 3x4Hyp-5Hyl-COL6A3(26-3177), 3x4Hyp-GlcGalHyl-COL6A3(26-3177), 3x4Hyp-COL6A3(26-3176), GalHyl-COL6A3(26-3177), 5Hyl-COL6A3(26-3177), COL6A3(26-3177), GlcGalHyl-COL6A3(26-3177)
  3x4Hyp-3Hyp-GalHyl-COL6A3(26-3177
): with 3 x (2S,4R)-4-hydroxyproline, (2S,3S)-3-hydroxyproline, O5-galactosyl-L-hydroxylysine
  3x4Hyp-3Hyp-5Hyl-COL6A3(26-3177): with 3 x (2S,4R)-4-hydroxyproline, (2S,3S)-3-hydroxyproline, (2S,5R)-5-hydroxylysine
  3x4Hyp-3Hyp-GlcGalHyl-COL6A3(26-3177): with 3 x (2S,4R)-4-hydroxyproline, (2S,3S)-3-hydroxyproline, O5-glucosylgalactosyl-L-hydroxylysine
  3x4Hyp-3Hyp-COL6A3(26-3177): with 3 x (2S,4R)-4-hydroxyproline, (2S,3S)-3-hydroxyproline
  3x4Hyp-GalHyl-COL6A3(26-3177): with 3 x (2S,4R)-4-hydroxyproline, O5-galactosyl-L-hydroxylysine
  3x4Hyp-5Hyl-COL6A3(26-3177): with 3 x (2S,4R)-4-hydroxyproline, (2S,5R)-5-hydroxylysine
  3x4Hyp-GlcGalHyl-COL6A3(26-3177): with 3 x (2S,4R)-4-hydroxyproline, O5-glucosylgalactosyl-L-hydroxylysine
  3x4Hyp-COL6A3(26-3176): with 3 x (2S,4R)-4-hydroxyproline
  GalHyl-COL6A3(26-3177): with O5-galactosyl-L-hydroxylysine
  5Hyl-COL6A3(26-3177): with (2S,5R)-5-hydroxylysine
  GlcGalHyl-COL6A3(26-3177): with O5-glucosylgalactosyl-L-hydroxylysine
  Alpha-5(VI) propeptides = any of 3Hyp-4Hyp-GalHyl-COL6A5, 3Hyp-4Hyp-5Hyl-COL6A5, 3Hyp-4Hyp-GlcGalHyl-COL6A5, 3Hyp-4Hyp-COL6A5, 4Hyp-GalHyl-COL6A5, 4Hyp-5Hyl-COL6A5, 4Hyp-GlcGalHyl-COL6A5, 4Hyp-COL6A5, GalHyl-COL6A5, 5Hyl-COL6A5, GlcGalHyl-COL6A5, COL6A5
  3Hyp-4Hyp-GalHyl-COL6A5: with (2S,4R)-4-hydroxyproline, (2S,3S)-3-hydroxyproline, O5-galactosyl-L-hydroxylysine
  3Hyp-4Hyp-5Hyl-COL6A5: with (2S,4R)-4-hydroxyproline, (2S,3S)-3-hydroxyproline, (2S,5R)-5-hydroxylysine
  3Hyp-4Hyp-GlcGalHyl-COL6A5: with (2S,4R)-4-hydroxyproline, (2S,3S)-3-hydroxyproline, O5-glucosylgalactosyl-L-hydroxylysine
  3Hyp-4Hyp-COL6A5: with (2S,4R)-4-hydroxyproline, (2S,3S)-3-hydroxyproline
  4Hyp-GalHyl-COL6A5: with (2S,4R)-4-hydroxyproline, O5-galactosyl-L-hydroxylysine
  4Hyp-5Hyl-COL6A5: with (2S,4R)-4-hydroxyproline, (2S,5R)-5-hydroxylysine
  4Hyp-GlcGalHyl-COL6A5: with (2S,4R)-4-hydroxyproline, O5-glucosylgalactosyl-L-hydroxylysine
  4Hyp-COL6A5: with (2S,4R)-4-hydroxyproline
  GalHyl-COL6A5: with O5-galactosyl-L-hydroxylysine
  5Hyl-COL6A5: with (2S,5R)-5-hydroxylysine
  GlcGalHyl-COL6A5: with O5-glucosylgalactosyl-L-hydroxylysine
  Alpha-6(VI) propeptides = any of 3Hyp-4Hyp-GalHyl-COL6A6, 3Hyp-4Hyp-5Hyl-COL6A6, 3Hyp-4Hyp-GlcGalHyl-COL6A6, 3Hyp-4Hyp-COL6A6, 4Hyp-GalHyl-COL6A6, 4Hyp-5Hyl-COL6A6, 4Hyp-GlcGalHyl-COL6A6, 4Hyp-COL6A6, GalHyl-COL6A6, 5Hyl-COL6A6, COL6A6, GlcGalHyl-COL6A6
  3Hyp-4Hyp-GalHyl-COL6A6: with (2S,4R)-4-hydroxyproline, (2S,3S)-3-hydroxyproline, O5-galactosyl-L-hydroxylysine
  3Hyp-4Hyp-5Hyl-COL6A6: with (2S,4R)-4-hydroxyproline, (2S,3S)-3-hydroxyproline, (2S,5R)-5-hydroxylysine
  3Hyp-4Hyp-GlcGalHyl-COL6A6: with (2S,4R)-4-hydroxyproline, (2S,3S)-3-hydroxyproline, O5-glucosylgalactosyl-L-hydroxylysine
  3Hyp-4Hyp-COL6A6: with (2S,4R)-4-hydroxyproline, (2S,3S)-3-hydroxyproline
  4Hyp-GalHyl-COL6A6: with (2S,4R)-4-hydroxyproline, O5-galactosyl-L-hydroxylysine
  4Hyp-5Hyl-COL6A6: with (2S,4R)-4-hydroxyproline, (2S,5R)-5-hydroxylysine
  4Hyp-GlcGalHyl-COL6A6: with (2S,4R)-4-hydroxyproline, O5-glucosylgalactosyl-L-hydroxylysine
  4Hyp-COL6A6: with (2S,4R)-4-hydroxyproline
  GalHyl-COL6A6: with O5-galactosyl-L-hydroxylysine
  5Hyl-COL6A6: with (2S,5R)-5-hydroxylysine
  GlcGalHyl-COL6A6: with O5-glucosylgalactosyl-L-hydroxylysine
  Alpha-2(VI) chains = any of 3x4Hyp-3Hyp-GalHyl-COL6A2(257-1019), 3x4Hyp-3Hyp-5Hyl-COL6A2, 3x4Hyp-3Hyp-GlcGalHyl-COL6A2, 3x4Hyp-3Hyp-COL6A2, 3x4Hyp-GalHyl-COL6A2, 3x4Hyp-5Hyl-COL6A2, 3x4Hyp-GlcGalHyl-COL6A2, 3x4Hyp-COL6A2, GalHyl-COL6A2, 5Hyl-COL6A2, COL6A2, GlcGalHyl-COL6A2
  3x4Hyp-3Hyp-GalHyl-COL6A2(257-1019): with 3 x (2S,4R)-4-hydroxyproline, (2S,3S)-3-hydroxyproline, O5-galactosyl-L-hydroxylysine
  3x4Hyp-3Hyp-5Hyl-COL6A2: with 3 x (2S,4R)-4-hydroxyproline, (2S,3S)-3-hydroxyproline, (2S,5R)-5-hydroxylysine
  3x4Hyp-3Hyp-GlcGalHyl-COL6A2: with 3 x (2S,4R)-4-hydroxyproline, (2S,3S)-3-hydroxyproline, O5-glucosylgalactosyl-L-hydroxylysine
  3x4Hyp-3Hyp-COL6A2: with 3 x (2S,4R)-4-hydroxyproline, (2S,3S)-3-hydroxyproline
  3x4Hyp-GalHyl-COL6A2: with 3 x (2S,4R)-4-hydroxyproline, O5-galactosyl-L-hydroxylysine
  3x4Hyp-5Hyl-COL6A2: with 3 x (2S,4R)-4-hydroxyproline, (2S,5R)-5-hydroxylysine
  3x4Hyp-GlcGalHyl-COL6A2: with 3 x (2S,4R)-4-hydroxyproline, O5-glucosylgalactosyl-L-hydroxylysine
  3x4Hyp-COL6A2: with 3 x (2S,4R)-4-hydroxyproline
  GalHyl-COL6A2: with O5-galactosyl-L-hydroxylysine
  5Hyl-COL6A2: with (2S,5R)-5-hydroxylysine
  GlcGalHyl-COL6A2: with O5-glucosylgalactosyl-L-hydroxylysine
  Non-fibrillar collagens = any of Tropocollagen type IV, Collagen type VI, Procollagen type VII, Tropocollagen type VIII, Collagen type IX, Tropocollagen type X, Collagen type XII, Collagen type XIV, Collagen type XV, Collagen type XVI, Collagen type XVIII, Collagen type XIX, Tropocollagen type XX, Collagen type XXI, Tropocollagen type XXII, Tropocollagen type XXVI, Tropocollagen type XXVIII
  Tropocollagen type IV = any of Tropocollagen alpha-1(IV)X2 alpha-2(IV), Tropocollagen alpha-5(IV)X2 alpha-6(IV), Tropocollagen alpha-3(IV), alpha-4(IV), alpha-5(IV)
  Tropocollagen alpha-1(IV)X2 alpha-2(IV) = complex of 2 Alpha-1(IV) chains, Alpha-2(IV) chains
  Alpha-1(IV) chains = any of 3x4Hyp-3Hyp-GalHyl-COL4A1(28-1669), 3x4Hyp-3Hyp-5Hyl-COL4A1(28-1669), 3x4Hyp-3Hyp-GlcGalHyl-COL4A1(28-1669), 3x4Hyp-3Hyp-COL4A1(28-1669), 3x4Hyp-GalHyl-COL4A1(28-1669), 3x4Hyp-5Hyl-COL4A1(28-1669), 3x4Hyp-GlcGalHyl-COL4A1(28-1669), 3x4Hyp-COL4A1(28-1669), GlcGalHyl-COL4A1(24-1669), COL4A1(24-1669), 5Hyl-COL4A1(28-1669), GalHyl-COL4A1(24-1669)
  3x4Hyp-3Hyp-GalHyl-COL4A1(28-1669): with 3 x (2S,4R)-4-hydroxyproline, (2S,3S)-3-hydroxyproline, O5-galactosyl-L-hydroxylysine
  3x4Hyp-3Hyp-5Hyl-COL4A1(28-1669): with 3 x (2S,4R)-4-hydroxyproline, (2S,3S)-3-hydroxyproline, (2S,5R)-5-hydroxylysine
  3x4Hyp-3Hyp-GlcGalHyl-COL4A1(28-1669): with 3 x (2S,4R)-4-hydroxyproline, (2S,3S)-3-hydroxyproline, O5-glucosylgalactosyl-L-hydroxylysine
  3x4Hyp-3Hyp-COL4A1(28-1669): with 3 x (2S,4R)-4-hydroxyproline, (2S,3S)-3-hydroxyproline
  3x4Hyp-GalHyl-COL4A1(28-1669): with 3 x (2S,4R)-4-hydroxyproline, O5-galactosyl-L-hydroxylysine
  3x4Hyp-5Hyl-COL4A1(28-1669): with 3 x (2S,4R)-4-hydroxyproline, (2S,5R)-5-hydroxylysine
  3x4Hyp-GlcGalHyl-COL4A1(28-1669): with 3 x (2S,4R)-4-hydroxyproline, O5-glucosylgalactosyl-L-hydroxylysine
  3x4Hyp-COL4A1(28-1669): with 3 x (2S,4R)-4-hydroxyproline
  GlcGalHyl-COL4A1(24-1669): with O5-glucosylgalactosyl-L-hydroxylysine
  5Hyl-COL4A1(28-1669): with (2S,5R)-5-hydroxylysine
  GalHyl-COL4A1(24-1669): with O5-galactosyl-L-hydroxylysine
  Alpha-2(IV) chains = any of 3x4Hyp-3Hyp-GalHyl-COL4A2(26-1712), 3x4Hyp-3Hyp-5Hyl-COL4A2(26-1712), 3x4Hyp-3Hyp-GlcGalHyl-COL4A2(26-1712), 3x4Hyp-3Hyp-COL4A2(26-1712), 3x4Hyp-GalHyl-COL4A2(26-1712), 3x4Hyp-5Hyl-COL4A2(26-1712), 3x4Hyp-GlcGalHyl-COL4A2(26-1712), 3x4Hyp-COL4A2(26-1712), GalHyl-COL4A2(26-1712), 5Hyl-COL4A2(26-1712), COL4A2(26-1712), GlcGalHyl-COL4A2(26-1712)
  3x4Hyp-3Hyp-GalHyl-COL4A2(26-1712): with 3 x (2S,4R)-4-hydroxyproline, (2S,3S)-3-hydroxyproline, O5-galactosyl-L-hydroxylysine
  3x4Hyp-3Hyp-5Hyl-COL4A2(26-1712): with 3 x (2S,4R)-4-hydroxyproline, (2S,3S)-3-hydroxyproline, (2S,5R)-5-hydroxylysine
  3x4Hyp-3Hyp-GlcGalHyl-COL4A2(26-1712): with 3 x (2S,4R)-4-hydroxyproline, (2S,3S)-3-hydroxyproline, O5-glucosylgalactosyl-L-hydroxylysine
  3x4Hyp-3Hyp-COL4A2(26-1712): with 3 x (2S,4R)-4-hydroxyproline, (2S,3S)-3-hydroxyproline
  3x4Hyp-GalHyl-COL4A2(26-1712): with 3 x (2S,4R)-4-hydroxyproline, O5-galactosyl-L-hydroxylysine
  3x4Hyp-5Hyl-COL4A2(26-1712): with 3 x (2S,4R)-4-hydroxyproline, (2S,5R)-5-hydroxylysine
  3x4Hyp-GlcGalHyl-COL4A2(26-1712): with 3 x (2S,4R)-4-hydroxyproline, O5-glucosylgalactosyl-L-hydroxylysine
  3x4Hyp-COL4A2(26-1712): with 3 x (2S,4R)-4-hydroxyproline
  GalHyl-COL4A2(26-1712): with O5-galactosyl-L-hydroxylysine
  5Hyl-COL4A2(26-1712): with (2S,5R)-5-hydroxylysine
  GlcGalHyl-COL4A2(26-1712): with O5-glucosylgalactosyl-L-hydroxylysine
  Tropocollagen alpha-5(IV)X2 alpha-6(IV) = complex of Alpha-6(IV) chains, 2 Alpha-5(IV) chains
  Alpha-6(IV) chains = any of 3x4Hyp-3Hyp-GalHyl-COL4A6, 3x4Hyp-3Hyp-5Hyl-COL4A6, 3x4Hyp-3Hyp-GlcGalHyl-COL4A6, 3x4Hyp-3Hyp-COL4A6, 3x4Hyp-GalHyl-COL4A6, 3x4Hyp-5Hyl-COL4A6, 3x4Hyp-GlcGalHyl-COL4A6, 3x4Hyp-COL4A6, GalHyl-COL4A6, 5Hyl-COL4A6, COL4A6, GlcGalHyl-COL4A6
  3x4Hyp-3Hyp-GalHyl-COL4A6: with 3 x (2S,4R)-4-hydroxyproline, (2S,3S)-3-hydroxyproline, O5-galactosyl-L-hydroxylysine
  3x4Hyp-3Hyp-5Hyl-COL4A6: with 3 x (2S,4R)-4-hydroxyproline, (2S,3S)-3-hydroxyproline, (2S,5R)-5-hydroxylysine
  3x4Hyp-3Hyp-GlcGalHyl-COL4A6: with 3 x (2S,4R)-4-hydroxyproline, (2S,3S)-3-hydroxyproline, O5-glucosylgalactosyl-L-hydroxylysine
  3x4Hyp-3Hyp-COL4A6: with 3 x (2S,4R)-4-hydroxyproline, (2S,3S)-3-hydroxyproline
  3x4Hyp-GalHyl-COL4A6: with 3 x (2S,4R)-4-hydroxyproline, O5-galactosyl-L-hydroxylysine
  3x4Hyp-5Hyl-COL4A6: with 3 x (2S,4R)-4-hydroxyproline, (2S,5R)-5-hydroxylysine
  3x4Hyp-GlcGalHyl-COL4A6: with 3 x (2S,4R)-4-hydroxyproline, O5-glucosylgalactosyl-L-hydroxylysine
  3x4Hyp-COL4A6: with 3 x (2S,4R)-4-hydroxyproline
  GalHyl-COL4A6: with O5-galactosyl-L-hydroxylysine
  5Hyl-COL4A6: with (2S,5R)-5-hydroxylysine
  GlcGalHyl-COL4A6: with O5-glucosylgalactosyl-L-hydroxylysine
  Alpha-5(IV) chains = any of 3x4Hyp-3Hyp-GalHyl-COL4A5, 3x4Hyp-3Hyp-5Hyl-COL4A5, 3x4Hyp-3Hyp-GlcGalHyl-COL4A5, 3x4Hyp-3Hyp-COL4A5, 3x4Hyp-GalHyl-COL4A5, 3x4Hyp-5Hyl-COL4A5, 3x4Hyp-GlcGalHyl-COL4A5, 3x4Hyp-COL4A5, GalHyl-COL4A5, 5Hyl-COL4A5, COL4A5, GlcGalHyl-COL4A5
  3x4Hyp-3Hyp-GalHyl-COL4A5: with 3 x (2S,4R)-4-hydroxyproline, (2S,3S)-3-hydroxyproline, O5-galactosyl-L-hydroxylysine
  3x4Hyp-3Hyp-5Hyl-COL4A5: with 3 x (2S,4R)-4-hydroxyproline, (2S,3S)-3-hydroxyproline, (2S,5R)-5-hydroxylysine
  3x4Hyp-3Hyp-GlcGalHyl-COL4A5: with 3 x (2S,4R)-4-hydroxyproline, (2S,3S)-3-hydroxyproline, O5-glucosylgalactosyl-L-hydroxylysine
  3x4Hyp-3Hyp-COL4A5: with 3 x (2S,4R)-4-hydroxyproline, (2S,3S)-3-hydroxyproline
  3x4Hyp-GalHyl-COL4A5: with 3 x (2S,4R)-4-hydroxyproline, O5-galactosyl-L-hydroxylysine
  3x4Hyp-5Hyl-COL4A5: with 3 x (2S,4R)-4-hydroxyproline, (2S,5R)-5-hydroxylysine
  3x4Hyp-GlcGalHyl-COL4A5: with 3 x (2S,4R)-4-hydroxyproline, O5-glucosylgalactosyl-L-hydroxylysine
  3x4Hyp-COL4A5: with 3 x (2S,4R)-4-hydroxyproline
  GalHyl-COL4A5: with O5-galactosyl-L-hydroxylysine
  5Hyl-COL4A5: with (2S,5R)-5-hydroxylysine
  GlcGalHyl-COL4A5: with O5-glucosylgalactosyl-L-hydroxylysine
  Tropocollagen alpha-3(IV), alpha-4(IV), alpha-5(IV) = complex of Alpha-4(IV) chains, Alpha-3(IV) chains, Alpha-5(IV) chains
  Alpha-4(IV) chains = any of 3x4Hyp-3Hyp-GalHyl-COL4A4, 3x4Hyp-3Hyp-5Hyl-COL4A4, 3x4Hyp-3Hyp-GlcGalHyl-COL4A4, 3x4Hyp-3Hyp-COL4A4, 3x4Hyp-GalHyl-COL4A4, 3x4Hyp-5Hyl-COL4A4, 3x4Hyp-GlcGalHyl-COL4A4, 3x4Hyp-COL4A4, GalHyl-COL4A4, 5Hyl-COL4A4, COL4A4, GlcGalHyl-COL4A4
  3x4Hyp-3Hyp-GalHyl-COL4A4: with 3 x (2S,4R)-4-hydroxyproline, (2S,3S)-3-hydroxyproline, O5-galactosyl-L-hydroxylysine
  3x4Hyp-3Hyp-5Hyl-COL4A4: with 3 x (2S,4R)-4-hydroxyproline, (2S,3S)-3-hydroxyproline, (2S,5R)-5-hydroxylysine
  3x4Hyp-3Hyp-GlcGalHyl-COL4A4: with 3 x (2S,4R)-4-hydroxyproline, (2S,3S)-3-hydroxyproline, O5-glucosylgalactosyl-L-hydroxylysine
  3x4Hyp-3Hyp-COL4A4: with 3 x (2S,4R)-4-hydroxyproline, (2S,3S)-3-hydroxyproline
  3x4Hyp-GalHyl-COL4A4: with 3 x (2S,4R)-4-hydroxyproline, O5-galactosyl-L-hydroxylysine
  3x4Hyp-5Hyl-COL4A4: with 3 x (2S,4R)-4-hydroxyproline, (2S,5R)-5-hydroxylysine
  3x4Hyp-GlcGalHyl-COL4A4: with 3 x (2S,4R)-4-hydroxyproline, O5-glucosylgalactosyl-L-hydroxylysine
  3x4Hyp-COL4A4: with 3 x (2S,4R)-4-hydroxyproline
  GalHyl-COL4A4: with O5-galactosyl-L-hydroxylysine
  5Hyl-COL4A4: with (2S,5R)-5-hydroxylysine
  GlcGalHyl-COL4A4: with O5-glucosylgalactosyl-L-hydroxylysine
  Alpha-3(IV) chains = any of 3x4Hyp-3Hyp-GalHyl-COL4A3(29-1670), 3x4Hyp-3Hyp-5Hyl-COL4A3(29-1670), 3x4Hyp-3Hyp-GlcGalHyl-COL4A3(29-1670), 3x4Hyp-3Hyp-COL4A3, 3x4Hyp-GalHyl-COL4A3(29-1670), 3x4Hyp-5Hyl-COL4A3, 3x4Hyp-GlcGalHyl-COL4A3(29-1670), 3x4Hyp-COL4A3, GalHyl-COL4A3, 5Hyl-COL4A3, COL4A3(29-1670), GlcGalHyl-COL4A3
  3x4Hyp-3Hyp-GalHyl-COL4A3(29-1670): with 3 x (2S,4R)-4-hydroxyproline, (2S,3S)-3-hydroxyproline, O5-galactosyl-L-hydroxylysine
  3x4Hyp-3Hyp-5Hyl-COL4A3(29-1670): with 3 x (2S,4R)-4-hydroxyproline, (2S,3S)-3-hydroxyproline, (2S,5R)-5-hydroxylysine
  3x4Hyp-3Hyp-GlcGalHyl-COL4A3(29-1670): with 3 x (2S,4R)-4-hydroxyproline, (2S,3S)-3-hydroxyproline, O5-glucosylgalactosyl-L-hydroxylysine
  3x4Hyp-3Hyp-COL4A3: with 3 x (2S,4R)-4-hydroxyproline, (2S,3S)-3-hydroxyproline
  3x4Hyp-GalHyl-COL4A3(29-1670): with 3 x (2S,4R)-4-hydroxyproline, O5-galactosyl-L-hydroxylysine
  3x4Hyp-5Hyl-COL4A3: with 3 x (2S,4R)-4-hydroxyproline, (2S,5R)-5-hydroxylysine
  3x4Hyp-GlcGalHyl-COL4A3(29-1670): with 3 x (2S,4R)-4-hydroxyproline, O5-glucosylgalactosyl-L-hydroxylysine
  3x4Hyp-COL4A3: with 3 x (2S,4R)-4-hydroxyproline
  GalHyl-COL4A3: with O5-galactosyl-L-hydroxylysine
  5Hyl-COL4A3: with (2S,5R)-5-hydroxylysine
  GlcGalHyl-COL4A3: with O5-glucosylgalactosyl-L-hydroxylysine
  Procollagen type VII = complex of 3 Alpha-1(VII) chains
  Alpha-1(VII) chains = any of 3x4Hyp-3Hyp-GalHyl-COL7A1, 3x4Hyp-3Hyp-5Hyl-COL7A1, 3x4Hyp-3Hyp-GlcGalHyl-COL7A1, 3x4Hyp-3Hyp-COL7A1, 3x4Hyp-GalHyl-COL7A1, 3x4Hyp-5Hyl-COL7A1, 3x4Hyp-GlcGalHyl-COL7A1, 3x4Hyp-COL7A1, GalHyl-COL7A1, 5Hyl-COL7A1, COL7A1, GlcGalHyl-COL7A1
  3x4Hyp-3Hyp-GalHyl-COL7A1: with 3 x (2S,4R)-4-hydroxyproline, (2S,3S)-3-hydroxyproline, O5-galactosyl-L-hydroxylysine
  3x4Hyp-3Hyp-5Hyl-COL7A1: with 3 x (2S,4R)-4-hydroxyproline, (2S,3S)-3-hydroxyproline, (2S,5R)-5-hydroxylysine
  3x4Hyp-3Hyp-GlcGalHyl-COL7A1: with 3 x (2S,4R)-4-hydroxyproline, (2S,3S)-3-hydroxyproline, O5-glucosylgalactosyl-L-hydroxylysine
  3x4Hyp-3Hyp-COL7A1: with 3 x (2S,4R)-4-hydroxyproline, (2S,3S)-3-hydroxyproline
  3x4Hyp-GalHyl-COL7A1: with 3 x (2S,4R)-4-hydroxyproline, O5-galactosyl-L-hydroxylysine
  3x4Hyp-5Hyl-COL7A1: with 3 x (2S,4R)-4-hydroxyproline, (2S,5R)-5-hydroxylysine
  3x4Hyp-GlcGalHyl-COL7A1: with 3 x (2S,4R)-4-hydroxyproline, O5-glucosylgalactosyl-L-hydroxylysine
  3x4Hyp-COL7A1: with 3 x (2S,4R)-4-hydroxyproline
  GalHyl-COL7A1: with O5-galactosyl-L-hydroxylysine
  5Hyl-COL7A1: with (2S,5R)-5-hydroxylysine
  GlcGalHyl-COL7A1: with O5-glucosylgalactosyl-L-hydroxylysine
  Tropocollagen type VIII = complex of 2 Alpha-1(VIII) chains, Alpha-2(VIII) chains
  Alpha-1(VIII) chains = any of 3x4Hyp-3Hyp-GalHyl-COL8A1(28-744), 3x4Hyp-3Hyp-5Hyl-COL8A1(28-744), 3x4Hyp-3Hyp-GlcGalHyl-COL8A1(28-744), 3x4Hyp-3Hyp-COL8A1(28-744), 3x4Hyp-GalHyl-COL8A1(28-744), 3x4Hyp-5Hyl-COL8A1(28-744), 3x4Hyp-GlcGalHyl-COL8A1(28-744), 3x4Hyp-COL8A1(28-744), GalHyl-COL8A1(28-744), 5Hyl-COL8A1(28-744), COL8A1(28-744), GlcGalHyl-COL8A1(28-744)
  3x4Hyp-3Hyp-GalHyl-COL8A1(28-744): with 3 x (2S,4R)-4-hydroxyproline, (2S,3S)-3-hydroxyproline, O5-galactosyl-L-hydroxylysine
  3x4Hyp-3Hyp-5Hyl-COL8A1(28-744): with 3 x (2S,4R)-4-hydroxyproline, (2S,3S)-3-hydroxyproline, (2S,5R)-5-hydroxylysine
  3x4Hyp-3Hyp-GlcGalHyl-COL8A1(28-744): with 3 x (2S,4R)-4-hydroxyproline, (2S,3S)-3-hydroxyproline, O5-glucosylgalactosyl-L-hydroxylysine
  3x4Hyp-3Hyp-COL8A1(28-744): with 3 x (2S,4R)-4-hydroxyproline, (2S,3S)-3-hydroxyproline
  3x4Hyp-GalHyl-COL8A1(28-744): with 3 x (2S,4R)-4-hydroxyproline, O5-galactosyl-L-hydroxylysine
  3x4Hyp-5Hyl-COL8A1(28-744): with 3 x (2S,4R)-4-hydroxyproline, (2S,5R)-5-hydroxylysine
  3x4Hyp-GlcGalHyl-COL8A1(28-744): with 3 x (2S,4R)-4-hydroxyproline, O5-glucosylgalactosyl-L-hydroxylysine
  3x4Hyp-COL8A1(28-744): with 3 x (2S,4R)-4-hydroxyproline
  GalHyl-COL8A1(28-744): with O5-galactosyl-L-hydroxylysine
  5Hyl-COL8A1(28-744): with (2S,5R)-5-hydroxylysine
  GlcGalHyl-COL8A1(28-744): with O5-glucosylgalactosyl-L-hydroxylysine
  Alpha-2(VIII) chains = any of 3x4Hyp-3Hyp-GalHyl-COL8A2, 3x4Hyp-3Hyp-5Hyl-COL8A2, 3x4Hyp-3Hyp-GlcGalHyl-COL8A2, 3x4Hyp-3Hyp-COL8A2, 3x4Hyp-GalHyl-COL8A2, 3x4Hyp-5Hyl-COL8A2, 3x4Hyp-GlcGalHyl-COL8A2, 3x4Hyp-COL8A2, GalHyl-COL8A2, 5Hyl-COL8A2, COL8A2, GlcGalHyl-COL8A2
  3x4Hyp-3Hyp-GalHyl-COL8A2: with 3 x (2S,4R)-4-hydroxyproline, (2S,3S)-3-hydroxyproline, O5-galactosyl-L-hydroxylysine
  3x4Hyp-3Hyp-5Hyl-COL8A2: with 3 x (2S,4R)-4-hydroxyproline, (2S,3S)-3-hydroxyproline, (2S,5R)-5-hydroxylysine
  3x4Hyp-3Hyp-GlcGalHyl-COL8A2: with 3 x (2S,4R)-4-hydroxyproline, (2S,3S)-3-hydroxyproline, O5-glucosylgalactosyl-L-hydroxylysine
  3x4Hyp-3Hyp-COL8A2: with 3 x (2S,4R)-4-hydroxyproline, (2S,3S)-3-hydroxyproline
  3x4Hyp-GalHyl-COL8A2: with 3 x (2S,4R)-4-hydroxyproline, O5-galactosyl-L-hydroxylysine
  3x4Hyp-5Hyl-COL8A2: with 3 x (2S,4R)-4-hydroxyproline, (2S,5R)-5-hydroxylysine
  3x4Hyp-GlcGalHyl-COL8A2: with 3 x (2S,4R)-4-hydroxyproline, O5-glucosylgalactosyl-L-hydroxylysine
  3x4Hyp-COL8A2: with 3 x (2S,4R)-4-hydroxyproline
  GalHyl-COL8A2: with O5-galactosyl-L-hydroxylysine
  5Hyl-COL8A2: with (2S,5R)-5-hydroxylysine
  GlcGalHyl-COL8A2: with O5-glucosylgalactosyl-L-hydroxylysine
  Collagen type IX = complex of Alpha-1(IX) chains, Alpha-3(IX) chains, Alpha-2(IX) chains
  Alpha-1(IX) chains = any of 3x4Hyp-3Hyp-GalHyl-COL9A1, 3x4Hyp-3Hyp-5Hyl-COL9A1, 3x4Hyp-3Hyp-GlcGalHyl-COL9A1, 3x4Hyp-3Hyp-COL9A1, 3x4Hyp-GalHyl-COL9A1, 3x4Hyp-5Hyl-COL9A1, 3x4Hyp-GlcGalHyl-COL9A1, 3x4Hyp-COL9A1, GalHyl-COL9A1, 5Hyl-COL9A1, COL9A1, GlcGalHyl-COL9A1
  3x4Hyp-3Hyp-GalHyl-COL9A1: with 3 x (2S,4R)-4-hydroxyproline, (2S,3S)-3-hydroxyproline, O5-galactosyl-L-hydroxylysine
  3x4Hyp-3Hyp-5Hyl-COL9A1: with 3 x (2S,4R)-4-hydroxyproline, (2S,3S)-3-hydroxyproline, (2S,5R)-5-hydroxylysine
  3x4Hyp-3Hyp-GlcGalHyl-COL9A1: with 3 x (2S,4R)-4-hydroxyproline, (2S,3S)-3-hydroxyproline, O5-glucosylgalactosyl-L-hydroxylysine
  3x4Hyp-3Hyp-COL9A1: with 3 x (2S,4R)-4-hydroxyproline, (2S,3S)-3-hydroxyproline
  3x4Hyp-GalHyl-COL9A1: with 3 x (2S,4R)-4-hydroxyproline, O5-galactosyl-L-hydroxylysine
  3x4Hyp-5Hyl-COL9A1: with 3 x (2S,4R)-4-hydroxyproline, (2S,5R)-5-hydroxylysine
  3x4Hyp-GlcGalHyl-COL9A1: with 3 x (2S,4R)-4-hydroxyproline, O5-glucosylgalactosyl-L-hydroxylysine
  3x4Hyp-COL9A1: with 3 x (2S,4R)-4-hydroxyproline
  GalHyl-COL9A1: with O5-galactosyl-L-hydroxylysine
  5Hyl-COL9A1: with (2S,5R)-5-hydroxylysine
  GlcGalHyl-COL9A1: with O5-glucosylgalactosyl-L-hydroxylysine
  Alpha-3(IX) chains = any of 3x4Hyp-3Hyp-GalHyl-COL9A3, 3x4Hyp-3Hyp-5Hyl-COL9A3, 3x4Hyp-3Hyp-GlcGalHyl-COL9A3, 3Hyp-4Hyp-COL9A3, 3x4Hyp-GalHyl-COL9A3, 3x4Hyp-5Hyl-COL9A3, 3x4Hyp-GlcGalHyl-COL9A3, 3x4Hyp-COL9A3, GalHyl-COL9A3, COL9A3, GlcGalHyl-COL9A3
  3x4Hyp-3Hyp-GalHyl-COL9A3: with (2S,3S)-3-hydroxyproline, 3 x (2S,4R)-4-hydroxyproline, O5-galactosyl-L-hydroxylysine
  3x4Hyp-3Hyp-5Hyl-COL9A3: with (2S,3S)-3-hydroxyproline, 3 x (2S,4R)-4-hydroxyproline, (2S,5R)-5-hydroxylysine
  3x4Hyp-3Hyp-GlcGalHyl-COL9A3: with (2S,3S)-3-hydroxyproline, 3 x (2S,4R)-4-hydroxyproline, O5-glucosylgalactosyl-L-hydroxylysine
  3Hyp-4Hyp-COL9A3: with (2S,4R)-4-hydroxyproline, (2S,3S)-3-hydroxyproline
  3x4Hyp-GalHyl-COL9A3: with 3 x (2S,4R)-4-hydroxyproline, O5-galactosyl-L-hydroxylysine
  3x4Hyp-5Hyl-COL9A3: with 3 x (2S,4R)-4-hydroxyproline, (2S,5R)-5-hydroxylysine
  3x4Hyp-GlcGalHyl-COL9A3: with 3 x (2S,4R)-4-hydroxyproline, O5-glucosylgalactosyl-L-hydroxylysine
  3x4Hyp-COL9A3: with 3 x (2S,4R)-4-hydroxyproline
  GalHyl-COL9A3: with O5-galactosyl-L-hydroxylysine
  GlcGalHyl-COL9A3: with O5-glucosylgalactosyl-L-hydroxylysine
  Alpha-2(IX) chains = any of 3x4Hyp-3Hyp-GalHyl-COL9A2, 3x4Hyp-3Hyp-5Hyl-COL9A2, 3x4Hyp-3Hyp-GlcGalHyl-COL9A2, 3x4Hyp-3Hyp-COL9A2, 3x4Hyp-GalHyl-COL9A2, 3x4Hyp-5Hyl-COL9A2, 3x4Hyp-GlcGalHyl-COL9A2, 3x4Hyp-COL9A2, GalHyl-COL9A2, 5Hyl-COL9A2, COL9A2, GlcGalHyl-COL9A2
  3x4Hyp-3Hyp-GalHyl-COL9A2: with 3 x (2S,4R)-4-hydroxyproline, (2S,3S)-3-hydroxyproline, O5-galactosyl-L-hydroxylysine
  3x4Hyp-3Hyp-5Hyl-COL9A2: with 3 x (2S,4R)-4-hydroxyproline, (2S,3S)-3-hydroxyproline, (2S,5R)-5-hydroxylysine
  3x4Hyp-3Hyp-GlcGalHyl-COL9A2: with 3 x (2S,4R)-4-hydroxyproline, (2S,3S)-3-hydroxyproline, O5-glucosylgalactosyl-L-hydroxylysine
  3x4Hyp-3Hyp-COL9A2: with 3 x (2S,4R)-4-hydroxyproline, (2S,3S)-3-hydroxyproline
  3x4Hyp-GalHyl-COL9A2: with 3 x (2S,4R)-4-hydroxyproline, O5-galactosyl-L-hydroxylysine
  3x4Hyp-5Hyl-COL9A2: with 3 x (2S,4R)-4-hydroxyproline, (2S,5R)-5-hydroxylysine
  3x4Hyp-GlcGalHyl-COL9A2: with 3 x (2S,4R)-4-hydroxyproline, O5-glucosylgalactosyl-L-hydroxylysine
  3x4Hyp-COL9A2: with 3 x (2S,4R)-4-hydroxyproline
  GalHyl-COL9A2: with O5-galactosyl-L-hydroxylysine
  5Hyl-COL9A2: with (2S,5R)-5-hydroxylysine
  GlcGalHyl-COL9A2: with O5-glucosylgalactosyl-L-hydroxylysine
  Tropocollagen type X = complex of 3 Alpha-1(X) chains
  Alpha-1(X) chains = any of 3x4Hyp-3Hyp-GalHyl-COL10A1, 3x4Hyp-3Hyp-5Hyl-COL10A1, 3x4Hyp-3Hyp-GlcGalHyl-COL10A1, 3x4Hyp-3Hyp-COL10A1, 3x4Hyp-GalHyl-COL10A1, 3x4Hyp-5Hyl-COL10A1, 3x4Hyp-GlcGalHyl-COL10A1, 3x4Hyp-COL10A1, GalHyl-COL10A1, 5Hyl-COL10A1, COL10A1, GlcGalHyl-COL10A1
  3x4Hyp-3Hyp-GalHyl-COL10A1: with 3 x (2S,4R)-4-hydroxyproline, (2S,3S)-3-hydroxyproline, O5-galactosyl-L-hydroxylysine
  3x4Hyp-3Hyp-5Hyl-COL10A1: with 3 x (2S,4R)-4-hydroxyproline, (2S,3S)-3-hydroxyproline, (2S,5R)-5-hydroxylysine
  3x4Hyp-3Hyp-GlcGalHyl-COL10A1: with 3 x (2S,4R)-4-hydroxyproline, (2S,3S)-3-hydroxyproline, O5-glucosylgalactosyl-L-hydroxylysine
  3x4Hyp-3Hyp-COL10A1: with 3 x (2S,4R)-4-hydroxyproline, (2S,3S)-3-hydroxyproline
  3x4Hyp-GalHyl-COL10A1: with 3 x (2S,4R)-4-hydroxyproline, O5-galactosyl-L-hydroxylysine
  3x4Hyp-5Hyl-COL10A1: with 3 x (2S,4R)-4-hydroxyproline, (2S,5R)-5-hydroxylysine
  3x4Hyp-GlcGalHyl-COL10A1: with 3 x (2S,4R)-4-hydroxyproline, O5-glucosylgalactosyl-L-hydroxylysine
  3x4Hyp-COL10A1: with 3 x (2S,4R)-4-hydroxyproline
  GalHyl-COL10A1: with O5-galactosyl-L-hydroxylysine
  5Hyl-COL10A1: with (2S,5R)-5-hydroxylysine
  GlcGalHyl-COL10A1: with O5-glucosylgalactosyl-L-hydroxylysine
  Collagen type XII = complex of 3 Alpha-1(XII) chains
  Alpha-1(XII) chains = any of 3x4Hyp-3Hyp-GalHyl-COL12A1, 3x4Hyp-3Hyp-5Hyl-COL12A1, 3x4Hyp-3Hyp-GlcGalHyl-COL12A1, 3x4Hyp-3Hyp-COL12A1, 3x4Hyp-GalHyl-COL12A1, 3x4Hyp-5Hyl-COL12A1, 3x4Hyp-GlcGalHyl-COL12A1, 3x4Hyp-COL12A1, GalHyl-COL12A1, 5Hyl-COL12A1, COL12A1, GlcGalHyl-COL12A1
  3x4Hyp-3Hyp-GalHyl-COL12A1: with 3 x (2S,4R)-4-hydroxyproline, (2S,3S)-3-hydroxyproline, O5-galactosyl-L-hydroxylysine
  3x4Hyp-3Hyp-5Hyl-COL12A1: with 3 x (2S,4R)-4-hydroxyproline, (2S,3S)-3-hydroxyproline, (2S,5R)-5-hydroxylysine
  3x4Hyp-3Hyp-GlcGalHyl-COL12A1: with 3 x (2S,4R)-4-hydroxyproline, (2S,3S)-3-hydroxyproline, O5-glucosylgalactosyl-L-hydroxylysine
  3x4Hyp-3Hyp-COL12A1: with 3 x (2S,4R)-4-hydroxyproline, (2S,3S)-3-hydroxyproline
  3x4Hyp-GalHyl-COL12A1: with 3 x (2S,4R)-4-hydroxyproline, O5-galactosyl-L-hydroxylysine
  3x4Hyp-5Hyl-COL12A1: with 3 x (2S,4R)-4-hydroxyproline, (2S,5R)-5-hydroxylysine
  3x4Hyp-GlcGalHyl-COL12A1: with 3 x (2S,4R)-4-hydroxyproline, O5-glucosylgalactosyl-L-hydroxylysine
  3x4Hyp-COL12A1: with 3 x (2S,4R)-4-hydroxyproline
  GalHyl-COL12A1: with O5-galactosyl-L-hydroxylysine
  5Hyl-COL12A1: with (2S,5R)-5-hydroxylysine
  GlcGalHyl-COL12A1: with O5-glucosylgalactosyl-L-hydroxylysine
  Collagen type XIV = complex of 3 Alpha-1(XIV) chains
  Alpha-1(XIV) chains = any of 3x4Hyp-3Hyp-GalHyl-COL14A1, 3x4Hyp-3Hyp-5Hyl-COL14A1, 3x4Hyp-3Hyp-GlcGalHyl-COL14A1, 3x4Hyp-3Hyp-COL14A1, 3x4Hyp-GalHyl-COL14A1, 3x4Hyp-5Hyl-COL14A1, 3x4Hyp-GlcGalHyl-COL14A1, 3x4Hyp-COL14A1, GalHyl-COL14A1, 5Hyl-COL14A1, COL14A1, GlcGalHyl-COL14A1
  3x4Hyp-3Hyp-GalHyl-COL14A1: with 3 x (2S,4R)-4-hydroxyproline, (2S,3S)-3-hydroxyproline, O5-galactosyl-L-hydroxylysine
  3x4Hyp-3Hyp-5Hyl-COL14A1: with 3 x (2S,4R)-4-hydroxyproline, (2S,3S)-3-hydroxyproline, (2S,5R)-5-hydroxylysine
  3x4Hyp-3Hyp-GlcGalHyl-COL14A1: with 3 x (2S,4R)-4-hydroxyproline, (2S,3S)-3-hydroxyproline, O5-glucosylgalactosyl-L-hydroxylysine
  3x4Hyp-3Hyp-COL14A1: with 3 x (2S,4R)-4-hydroxyproline, (2S,3S)-3-hydroxyproline
  3x4Hyp-GalHyl-COL14A1: with 3 x (2S,4R)-4-hydroxyproline, O5-galactosyl-L-hydroxylysine
  3x4Hyp-5Hyl-COL14A1: with 3 x (2S,4R)-4-hydroxyproline, (2S,5R)-5-hydroxylysine
  3x4Hyp-GlcGalHyl-COL14A1: with 3 x (2S,4R)-4-hydroxyproline, O5-glucosylgalactosyl-L-hydroxylysine
  3x4Hyp-COL14A1: with 3 x (2S,4R)-4-hydroxyproline
  GalHyl-COL14A1: with O5-galactosyl-L-hydroxylysine